# Pdzrn3 (PDZ domain containing RING finger 3)

Organism: Rattus norvegicus
Source: UbiBrowser, known E3 ligase substrates

E3 family: RING

Substrates (1):
- Musk (muscle associated receptor tyrosine kinase): PMID 22199232
